Thiamine Metabolism in Homo sapiens
Subsystem of RECON1, a genome-scale metabolic model of Homo sapiens. It holds 6 reactions and 2 genes.

reaction | equation | compartment | EC | gene rule | PMID
Thiamin pyrophosphatase, mitochondrial | H2O + Thiamine diphosphate -> H+ + Phosphate + Thiamin monophosphate | mitochondria | 3.6.1.-, 3.6.1.15 | - | -
Thiamin pyrophosphatase | H2O + Thiamine diphosphate -> H+ + Phosphate + Thiamin monophosphate | cytosol | 3.6.1.-, 3.6.1.15 | - | -
Thiamin phosphatase | H2O + Thiamin monophosphate -> Phosphate + Thiamin | cytosol | 3.1.3.2 | - | -
Thiamine diphosphokinase | ATP + Thiamin -> AMP + H+ + Thiamine diphosphate | cytosol | 2.7.6.2 | TPK1 | -
Thiamine diphosphate kinase | ATP + Thiamine diphosphate -> ADP + Thiamin triphosphate | cytosol | 2.7.6.2, 2.7.4.15 | - | -
Thiamine-triphosphatase | H2O + Thiamin triphosphate -> H+ + Phosphate + Thiamine diphosphate | cytosol | 3.6.1.28 | THTPA | -

Genes: THTPA, TPK1